A KEGG ortholog group

Functional classification
KEGG Orthology (KO) > Brite Hierarchies > Protein families: genetic information processing > Transcription factors
Transcription factors > Prokaryotic type > Other transcription factors > BglG family

The ortholog described above: beta-glucoside operon transcriptional antiterminator
KEGG ortholog K03488
Symbol: licT, bglG

Genes in model organisms
Escherichia coli K-12 MG1655: bglG
Bacillus subtilis subsp. subtilis 168: licT

Cross-references
COG: COG3711

References
Schnetz K et al. LicT, a Bacillus subtilis transcriptional antiterminator protein of the BglG family. J Bacteriol 178:1971-9 (1996) PMID:8606172
Schnetz K et al. Beta-glucoside (bgl) operon of Escherichia coli K-12: nucleotide sequence, genetic organization, and possible evolutionary relationship to regulatory components of two Bacillus subtilis genes. J Bacteriol 169:2579-90 (1987) PMID:3034860
